OA-6129 B2 (cpd17508) in ModelSEED biochemistry

formula C20H30N3O8S, charge -1; SMILES C[C@H](O)[C@H]1C(=O)N2C(C(=O)[O-])=C(SCCNC(=O)CCNC(=O)[C@H](O)C(C)(C)CO)C[C@H]12; InChIKey HNLNYXRYILRJHY-CIGZNWKYSA-M

KEGG C17374

Formed in:
- O2 + 2-Oxoglutarate + OA-6129 A => CO2 + Succinate + OA-6129 B2 (rxn40466, EC 1.14.20.-)
Consumed in:
- OA-6129 B2 <=> OA-6129 B1 (rxn40480)